Pathway figure: Ligustrazine Alleviate Acute Lung Injury Through Suppressing Pyroptosis and Apoptosis of Alveolar Macrophages
Paper: Ligustrazine Alleviate Acute Lung Injury Through Suppressing Pyroptosis and Apoptosis of Alveolar Macrophages. Rundong Jiang, et al. Front Pharmacol. 2021;12:680512. PMC8193053, F9
Automatic matches of the figure's words to Homo sapiens gene names (unchecked): NLRP3, LBP, CD14, TLR4, MYD88, IRAK1, IRAK4, TRAF6, FADD
Automatic matches of the figure's words to Mus musculus gene names (unchecked): Nlrp3, Lbp, Cd14, Myd88, Irak1, Irak4, Traf6, Fadd

Caption: Schematic diagram of TMP on inflammatory signaling pathway. LPS activated the TLR4/TRAF6/NFκB/NLRP3/caspase-1 and TLR4/caspase-8/caspase-3 signaling pathway to induce pyroptosis and apoptosis. The signaling pathways were suppressed by TMP.
